A human gene variant entry

Variations:
- mutations; OmimVar: 608667

Networks:
- Chromosome cohesion and segregation (nt06512)

Diseases:
- Cornelia de Lange syndrome (H00631)

This variant is NIPBL mutation.
KEGG variant 25836v1, Homo sapiens
Type: Loss of function
Gene: NIPBL  NIPBL cohesin loading factor

References:
- Krantz ID et al. Cornelia de Lange syndrome is caused by mutations in NIPBL, the human homolog of Drosophila melanogaster Nipped-B. Nat Genet 36:631-5 (2004) doi:10.1038/ng1364
